SDH8 (SGD:S000000473)
GO-CAM causal activity model. Organism: Saccharomyces cerevisiae S288C.

Annotated activities:
- SDH8 acts in mitochondrial respiratory chain complex II assembly [PMID 24954416]
- SDH8 has protein folding chaperone [PMID 24954416]
Other statements:
- SDH8 (located in mitochondrial matrix) [PMID 24954416]
- SDH8 (located in mitochondrion) [PMID 14576278]